Target: TPK1
Organism: Homo sapiens
Identifier: Q9H3S4
Protein name: Thiamine pyrophosphokinase 1

Regulation collected from pathway and interaction resources:
- FOXP3 (Forkhead box protein P3) regulates transcription of TPK1 [HTRIdb; PMID 20554955]
- SP1 (Transcription factor Sp1) induces transcription of TPK1 [ExTRI, NTNU.Curated; PMID 16262001]
- Binding partners, no direction known: TPK1 [HINT, HuRI, IntAct; PMID 25502805, 29892012, 31515488, 32296183]

Intercellular roles and location: intracellular